Reaction: 2 reduced [rubredoxin] + octane + O2 = 2 oxidized [rubredoxin] + octan-1-ol + H2O
Not balanced or not checked.
Compounds:
- reduced [rubredoxin] (MNXM1090034; rheaG:10302)
- octane (MNXM5860; chebi:17590), C8H18, charge 0, SMILES CCCCCCCC
- O2 (MNXM735438; chebi:15379), O2, charge 0, SMILES O=O
- oxidized [rubredoxin] (MNXM1090035; rheaG:10303)
- octan-1-ol (MNXM2410; chebi:16188), C8H18O, charge 0, SMILES CCCCCCCCO
- H2O (WATER; mnx:WATER), H2O, charge 0, SMILES [H]O[H]

The same reaction in each source database:
- Rhea: octane + 2 reduced [rubredoxin] + O2 + 2 H(+) = 2 oxidized [rubredoxin] + octan-1-ol + H2O

Names: alkane 1-monooxygenase
EC numbers: 1.14.15.3 (alkane 1-monooxygenase)
Source identifiers: Rhea 19341
MetaNetX MNXR166018
